Regulon: LldR regulon
Organism: Enterobacter sp. 638
Source: RegPrecise 3
Regulator type: Transcription factor
Regulation mode: repressor (activator)
Size: 3 genes in 1 operons
Method: comparative genomics reconstruction; positions are relative to the first gene's start codon
Biological process: Lactate utilization
Effector: L-lactate
Regulator family: GntR/Others
Regulator locus tag: Ent638_0131
Regulog: LldR - Enterobacteriales

Regulated operons:
Operon lldP-lldR-lldD
  Sites: AATTGGCCCAACCAATC at -217 (score 6.5); TATTGGCAGGACCACTT at -91 (score 4.7)
  lldP (Ent638_0132): L-lactate permease
  lldR (Ent638_0131): Lactate-responsive regulator LldR, GntR family
  lldD (Ent638_0130): L-lactate dehydrogenase
